Left side:
- formate (inside): CHEBI:15740; formula CHO2, charge -1; SMILES O=C[O-]
Right side:
- formate (outside): CHEBI:15740; formula CHO2, charge -1; SMILES O=C[O-]
Reaction SMILES (left to right): [H]C(=O)[O-]>>[H]C(=O)[O-]
Status: approved, transport across a membrane, chemically balanced.

Enzymes curated in Swiss-Prot (6 proteins, 5 organisms):
- Escherichia coli (strain K12): focA, Formate channel FocA (P0AC23; experimental; PMID:24659605, PMID:30247527, PMID:35084298, PMID:23335413, PMID:8022272); focB, Formate channel FocB (P77733; experimental; PMID:30247527)
- Escherichia coli O157:H7: focA, Formate channel FocA (P0AC25; experimental; PMID:19940917)
- Bacillus thuringiensis: BTT61001_04088, Formate channel BtFdhC (A0A1C4F9S9; by similarity)
- Escherichia coli O6:H1 (strain CFT073 / ATCC 700928 / UPEC): focA, Formate channel FocA (P0AC24; by similarity)
- Haemophilus influenzae (strain ATCC 51907 / DSM 11121 / KW20 / Rd): focA, Formate channel FocA (P43756; by similarity)

Literature: PMID:19940917, PMID:8022272, PMID:35084298

These participants make up RHEA:29679: formate(in) = formate(out)
Cross-references: Reactome R-HSA-6803255.3; EcoCyc TRANS-RXN-1; MetaCyc TRANS-RXN-1
